Erioflorin methacrylate
KEGG compound C09413

Properties:
  Formula: C23H28O7
  Exact mass: 416.1835
  Mol weight: 416.46

Classification:
  Phytochemical compounds > Terpenoids > Sesquiterpenoids (C15) > Germacrenes

Cross-references:
  CAS: 50816-66-5
  PubChem: 11604
  KNApSAcK: C00003261
  NIKKAJI: J2.769.843C
